MNXR193331: beta-ketoacyl-[acyl-carrier-protein] synthase II

Reaction: a 6-methylheptanoyl-[acp] (MNXM1133921) + H(+) (MNXM1) + a malonyl-[acp] (MNXM731939) = an 8-methyl-3-oxononanoyl-[acp] (MNXM1133929) + CO2 (MNXM13) + a soluble [acyl-carrier protein] (MNXM740695)
Mass and charge balanced.
Compounds:
- a 6-methylheptanoyl-[acp] (MNXM1133921; metacycM:6-Methylheptanoyl-ACPs), C22H39N3O9PS*2, charge -1, SMILES [*]N[C@@H](COP(=O)([O-])OCC(C)(C)[C@@H](O)C(=O)NCCC(=O)NCCSC(=O)CCCCC(C)C)C([*])=O
- H(+) (MNXM1; mnx:PROTON), H, charge 1, SMILES [H+]
- a malonyl-[acp] (MNXM731939; metacycM:MALONYL-ACP), C17H26N3O11PS*2, charge -2, SMILES [*]N[C@@H](COP(=O)([O-])OCC(C)(C)[C@@H](O)C(=O)NCCC(=O)NCCSC(=O)CC(=O)[O-])C([*])=O
- an 8-methyl-3-oxononanoyl-[acp] (MNXM1133929; metacycM:8-Methyl-3-Oxononanoyl-ACPs), C24H41N3O10PS*2, charge -1, SMILES [*]N[C@@H](COP(=O)([O-])OCC(C)(C)[C@@H](O)C(=O)NCCC(=O)NCCSC(=O)CC(=O)CCCCC(C)C)C([*])=O
- CO2 (MNXM13; chebi:16526), CO2, charge 0, SMILES O=C=O
- a soluble [acyl-carrier protein] (MNXM740695; metacycM:ACP), C14H25N3O8PS*2, charge -1, SMILES [*]N[C@@H](COP(=O)([O-])OCC(C)(C)[C@@H](O)C(=O)NCCC(=O)NCCS)C([*])=O
EC numbers: 2.3.1.179 (beta-ketoacyl-[acyl-carrier-protein] synthase II)

The same reaction in each source database:
- MetaCyc RXN-21685: a 6-methylheptanoyl-[acp] + a malonyl-[acp] + H+ => an 8-methyl-3-oxononanoyl-[acp] + CO2 + a soluble [acyl-carrier protein]
